One subsystem of papla-GEM, a genome-scale metabolic model of Papiliotrema laurentii: 53 reactions and 8 genes.

1. acetyl-CoA C-acyltransferase (palmitoyl-CoA), EC 2.3.1.16
   3-oxooctadecanoyl-CoA + coenzyme A -> acetyl-CoA + palmitoyl-CoA  (peroxisome)
   Genes: PAPLA_00899 or PAPLA_01492 or PAPLA_01644

2. acyl-CoA oxidase (hexadecanoyl-CoA), EC 1.3.3.6
   oxygen + palmitoyl-CoA -> hexadec-2-enoyl-CoA + hydrogen peroxide  (peroxisome)
   Genes: PAPLA_02012 or PAPLA_02013

3. acetyl-CoA C-acyltransferase (tetracosanoyl-CoA), EC 2.3.1.16
   3-oxohexacosanoyl-CoA + coenzyme A -> acetyl-CoA + tetracosanoyl-CoA  (peroxisome)
   Genes: PAPLA_00899 or PAPLA_01492 or PAPLA_01644

4. acyl-CoA oxidase (tetracosanoyl-CoA), EC 1.3.3.6
   oxygen + tetracosanoyl-CoA -> hydrogen peroxide + trans-tetracos-2-enoyl-CoA  (peroxisome)
   Genes: PAPLA_02012 or PAPLA_02013

5. acetyl-CoA C-acyltransferase (myristoyl-CoA), EC 2.3.1.16
   3-oxopalmitoyl-CoA + coenzyme A -> acetyl-CoA + myristoyl-CoA  (peroxisome)
   Genes: PAPLA_00899 or PAPLA_01492 or PAPLA_01644

6. acyl-CoA oxidase (tetradecanoyl-CoA), EC 1.3.3.6
   myristoyl-CoA + oxygen -> hydrogen peroxide + trans-tetradec-2-enoyl-CoA  (peroxisome)
   Genes: PAPLA_02012 or PAPLA_02013

7. acetyl-CoA C-acyltransferase (lauroyl-CoA), EC 2.3.1.16
   3-oxotetradecanoyl-CoA + coenzyme A -> acetyl-CoA + lauroyl-CoA  (peroxisome)
   Genes: PAPLA_00899 or PAPLA_01492 or PAPLA_01644

8. acyl-CoA oxidase (dodecanoyl-CoA), EC 1.3.3.6
   lauroyl-CoA + oxygen -> hydrogen peroxide + trans-dodec-2-enoyl-CoA  (peroxisome)
   Genes: PAPLA_02012 or PAPLA_02013

9. acetyl-CoA C-acyltransferase (octanoyl-CoA), EC 2.3.1.16
   3-oxodecanoyl-CoA + coenzyme A -> acetyl-CoA + octanoyl-CoA  (peroxisome)
   Genes: PAPLA_00899 or PAPLA_01492 or PAPLA_01644

10. acyl-CoA oxidase (octanoyl-CoA), EC 1.3.3.6
   octanoyl-CoA + oxygen -> hydrogen peroxide + trans-oct-2-enoyl-CoA  (peroxisome)
   Genes: PAPLA_02012 or PAPLA_02013

11. acetyl-CoA C-acyltransferase (decanoyl-CoA), EC 2.3.1.16
   3-oxolauroyl-CoA + coenzyme A -> acetyl-CoA + decanoyl-CoA  (peroxisome)
   Genes: PAPLA_00899 or PAPLA_01492 or PAPLA_01644

12. acyl-CoA oxidase (decanoyl-CoA), EC 1.3.3.6
   decanoyl-CoA + oxygen -> hydrogen peroxide + trans-dec-2-enoyl-CoA  (peroxisome)
   Genes: PAPLA_02012 or PAPLA_02013

13. peroxisomal acyl-CoA thioesterase, EC 3.1.2.2
   decanoyl-CoA + H2O -> coenzyme A + decanoate + H+  (peroxisome)
   Genes: PAPLA_00301

14. acyl-CoA oxidase (hexacosanoyl-CoA), EC 1.3.3.6
   hexacosanoyl-CoA + oxygen -> hydrogen peroxide + trans-hexacos-2-enoyl-CoA  (peroxisome)
   Genes: PAPLA_02012 or PAPLA_02013

15. B-hydroxyacyl-CoA dehydratase (trans-tetradec-2-enoyl-CoA), EC 4.2.1.134
   (S)-3-hydroxytetradecanoyl-CoA <-> H2O + trans-tetradec-2-enoyl-CoA  (endoplasmic reticulum membrane)
   Genes: PAPLA_05164

16. trans-2-enoyl-CoA reductase (n-C14:0CoA), EC 1.3.1.93
   H+ + NADPH + trans-tetradec-2-enoyl-CoA -> myristoyl-CoA + NADP(+)  (endoplasmic reticulum membrane)
   Genes: PAPLA_04901

17. B-hydroxyacyl-CoA dehydratase (trans-hexadec-2-enoyl-CoA), EC 4.2.1.134
   (S)-3-hydroxypalmitoyl-CoA <-> H2O + trans-hexadec-2-enoyl-CoA  (endoplasmic reticulum membrane)
   Genes: PAPLA_05164

18. trans-2-enoyl-CoA reductase (n-C16:0CoA), EC 1.3.1.93
   H+ + NADPH + trans-hexadec-2-enoyl-CoA -> palmitoyl-CoA + NADP(+)  (endoplasmic reticulum membrane)
   Genes: PAPLA_04901

19. palmitoyl-CoA desaturase (n-C16:0CoA -> n-C16:1CoA), ER membrane, EC 1.14.19.1
   H+ + palmitoyl-CoA + oxygen + NADH -> 2 H2O + palmitoleoyl-CoA(4-) + NAD  (endoplasmic reticulum membrane)

20. B-hydroxyacyl-CoA dehydratase (trans-octadec-2-enoyl-CoA), EC 4.2.1.134
   3-hydroxyoctadecanoyl-CoA <-> H2O + trans-octadec-2-enoyl-CoA  (endoplasmic reticulum membrane)
   Genes: PAPLA_05164

21. trans-2-enoyl-CoA reductase (n-C18:0CoA), EC 1.3.1.93
   H+ + NADPH + trans-octadec-2-enoyl-CoA -> stearoyl-CoA + NADP(+)  (endoplasmic reticulum membrane)
   Genes: PAPLA_04901

22. stearoyl-CoA desaturase (n-C18:0CoA -> n-C18:1CoA), ER membrane, EC 1.14.19.1
   H+ + stearoyl-CoA + oxygen + NADH -> 2 H2O + NAD + oleoyl-CoA  (endoplasmic reticulum membrane)

23. B-hydroxyacyl-CoA dehydratase (trans-icos-2-enoyl-CoA), EC 4.2.1.134
   3-hydroxyicosanoyl-CoA <-> H2O + trans-icos-2-enoyl-CoA  (endoplasmic reticulum membrane)
   Genes: PAPLA_05164

24. trans-2-enoyl-CoA reductase (n-C20:0CoA), EC 1.3.1.93
   H+ + NADPH + trans-icos-2-enoyl-CoA -> icosanoyl-CoA + NADP(+)  (endoplasmic reticulum membrane)
   Genes: PAPLA_04901

25. B-hydroxyacyl-CoA dehydratase (trans-docos-2-enoyl-CoA), EC 4.2.1.134
   3-hydroxydocosanoyl-CoA <-> H2O + trans-docos-2-enoyl-CoA  (endoplasmic reticulum membrane)
   Genes: PAPLA_05164

26. trans-2-enoyl-CoA reductase (n-C22:0CoA), EC 1.3.1.93
   H+ + NADPH + trans-docos-2-enoyl-CoA -> docosanoyl-CoA + NADP(+)  (endoplasmic reticulum membrane)
   Genes: PAPLA_04901

27. B-hydroxyacyl-CoA dehydratase (trans-tetracos-2-enoyl-CoA), EC 4.2.1.134
   3-hydroxytetracosanoyl-CoA <-> H2O + trans-tetracos-2-enoyl-CoA  (endoplasmic reticulum membrane)
   Genes: PAPLA_05164

28. trans-2-enoyl-CoA reductase (n-C24:0CoA), EC 1.3.1.93
   H+ + NADPH + trans-tetracos-2-enoyl-CoA -> tetracosanoyl-CoA + NADP(+)  (endoplasmic reticulum membrane)
   Genes: PAPLA_04901

29. B-hydroxyacyl-CoA dehydratase (trans-hexacos-2-enoyl-CoA), EC 4.2.1.134
   (S)-3-hydroxyhexacosanoyl-CoA <-> H2O + trans-hexacos-2-enoyl-CoA  (endoplasmic reticulum membrane)
   Genes: PAPLA_05164

30. trans-2-enoyl-CoA reductase (n-C26:0CoA), EC 1.3.1.93
   H+ + NADPH + trans-hexacos-2-enoyl-CoA -> NADP(+) + hexacosanoyl-CoA  (endoplasmic reticulum membrane)
   Genes: PAPLA_04901

31. acyl-CoA oxidase (palmitoleoyl-CoA), EC 1.3.3.6
   oxygen + palmitoleoyl-CoA(4-) -> hydrogen peroxide + trans-2,cis-9-hexadecadienoyl-CoA  (peroxisome)
   Genes: PAPLA_02012 or PAPLA_02013

32. acyl-CoA oxidase (oleoyl-CoA), EC 1.3.3.6
   oleoyl-CoA + oxygen -> hydrogen peroxide + trans-2,cis-9-octadecadienoyl-CoA  (peroxisome)
   Genes: PAPLA_02012 or PAPLA_02013

33. acetyl-CoA C-acyltransferase (acetyl-CoA), EC 2.3.1.16
   coenzyme A + acetoacetyl-CoA -> 2 acetyl-CoA  (peroxisome)
   Genes: PAPLA_00899 or PAPLA_01492 or PAPLA_01644

34. acetyl-CoA C-acyltransferase (butanoyl-CoA), EC 2.3.1.16
   coenzyme A + 3-oxohexanoyl-CoA -> acetyl-CoA + butanoyl-CoA  (peroxisome)
   Genes: PAPLA_00899 or PAPLA_01492 or PAPLA_01644

35. acyl-CoA oxidase (butanoyl-CoA), EC 1.3.3.6
   oxygen + butanoyl-CoA -> hydrogen peroxide + but-2-enoyl-CoA  (peroxisome)
   Genes: PAPLA_02012 or PAPLA_02013

36. acetyl-CoA C-acyltransferase (hexanoyl-CoA), EC 2.3.1.16
   coenzyme A + 3-oxooctanoyl-CoA -> acetyl-CoA + hexanoyl-CoA  (peroxisome)
   Genes: PAPLA_00899 or PAPLA_01492 or PAPLA_01644

37. acyl-CoA oxidase (hexanoyl-CoA), EC 1.3.3.6
   oxygen + hexanoyl-CoA -> hydrogen peroxide + trans-hex-2-enoyl-CoA  (peroxisome)
   Genes: PAPLA_02012 or PAPLA_02013

38. acetyl-CoA C-acyltransferase (stearoyl-CoA), EC 2.3.1.16
   coenzyme A + 3-oxoicosanoyl-CoA -> acetyl-CoA + stearoyl-CoA  (peroxisome)
   Genes: PAPLA_00899 or PAPLA_01492 or PAPLA_01644

39. acyl-CoA oxidase (octadecanoyl-CoA), EC 1.3.3.6
   oxygen + stearoyl-CoA -> hydrogen peroxide + trans-octadec-2-enoyl-CoA  (peroxisome)
   Genes: PAPLA_02012 or PAPLA_02013

40. acetyl-CoA C-acyltransferase (icosanoyl-CoA), EC 2.3.1.16
   coenzyme A + 3-oxodocosanoyl-CoA -> acetyl-CoA + icosanoyl-CoA  (peroxisome)
   Genes: PAPLA_00899 or PAPLA_01492 or PAPLA_01644

41. acyl-CoA oxidase (icosanoyl-CoA), EC 1.3.3.6
   oxygen + icosanoyl-CoA -> hydrogen peroxide + trans-icos-2-enoyl-CoA  (peroxisome)
   Genes: PAPLA_02012 or PAPLA_02013

42. acetyl-CoA C-acyltransferase (docosanoyl-CoA), EC 2.3.1.16
   coenzyme A + 3-oxotetracosanoyl-CoA -> acetyl-CoA + docosanoyl-CoA  (peroxisome)
   Genes: PAPLA_00899 or PAPLA_01492 or PAPLA_01644

43. acyl-CoA oxidase (docosanoyl-CoA), EC 1.3.3.6
   oxygen + docosanoyl-CoA -> hydrogen peroxide + trans-docos-2-enoyl-CoA  (peroxisome)
   Genes: PAPLA_02012 or PAPLA_02013

44. acetyl-CoA C-acyltransferase (cis-tetradec-7-enoyl-CoA), EC 2.3.1.16
   coenzyme A + 3-oxo-cis-hexadec-9-enoyl-CoA -> acetyl-CoA + cis-tetradec-7-enoyl-CoA  (peroxisome)
   Genes: PAPLA_00899 or PAPLA_01492 or PAPLA_01644

45. acyl-CoA oxidase (cis-tetradec-7-enoyl-CoA), EC 1.3.3.6
   oxygen + cis-tetradec-7-enoyl-CoA -> hydrogen peroxide + trans-2,cis-7-tetradecadienoyl-CoA  (peroxisome)
   Genes: PAPLA_02012 or PAPLA_02013

46. acetyl-CoA C-acyltransferase (cis-dodec-5-enoyl-CoA), EC 2.3.1.16
   coenzyme A + 3-oxo-cis-tetradec-7-enoyl-CoA -> acetyl-CoA + cis-dodec-5-enoyl-CoA  (peroxisome)
   Genes: PAPLA_00899 or PAPLA_01492 or PAPLA_01644

47. acyl-CoA oxidase (cis-dodec-5-enoyl-CoA), EC 1.3.3.6
   oxygen + cis-dodec-5-enoyl-CoA -> hydrogen peroxide + trans-2,cis-5-dodecadienoyl-CoA  (peroxisome)
   Genes: PAPLA_02012 or PAPLA_02013

48. acetyl-CoA C-acyltransferase (cis-dec-3-enoyl-CoA), EC 2.3.1.16
   coenzyme A + 3-oxo-cis-dodec-5-enoyl-CoA -> acetyl-CoA + cis-dec-3-enoyl-CoA  (peroxisome)
   Genes: PAPLA_00899 or PAPLA_01492 or PAPLA_01644

49. acetyl-CoA C-acyltransferase (cis-hexadec-7-enoyl-CoA), EC 2.3.1.16
   coenzyme A + 3-oxo-cis-octadec-9-enoyl-CoA -> acetyl-CoA + cis-hexadec-7-enoyl-CoA  (peroxisome)
   Genes: PAPLA_00899 or PAPLA_01492 or PAPLA_01644

50. acyl-CoA oxidase (cis-hexadec-7-enoyl-CoA), EC 1.3.3.6
   oxygen + cis-hexadec-7-enoyl-CoA -> hydrogen peroxide + trans-2,cis-7-hexadecadienoyl-CoA  (peroxisome)
   Genes: PAPLA_02012 or PAPLA_02013

51. acetyl-CoA C-acyltransferase (cis-tetradec-5-enoyl-CoA), EC 2.3.1.16
   coenzyme A + 3-oxo-cis-hexadec-7-enoyl-CoA -> acetyl-CoA + cis-tetradec-5-enoyl-CoA  (peroxisome)
   Genes: PAPLA_00899 or PAPLA_01492 or PAPLA_01644

52. acyl-CoA oxidase (cis-tetradec-5-enoyl-CoA), EC 1.3.3.6
   oxygen + cis-tetradec-5-enoyl-CoA -> hydrogen peroxide + trans-2,cis-5-tetradecadienoyl-CoA  (peroxisome)
   Genes: PAPLA_02012 or PAPLA_02013

53. acetyl-CoA C-acyltransferase (cis-dodec-3-enoyl-CoA), EC 2.3.1.16
   coenzyme A + 3-oxo-cis-tetradec-5-enoyl-CoA -> acetyl-CoA + cis-dodec-3-enoyl-CoA  (peroxisome)
   Genes: PAPLA_00899 or PAPLA_01492 or PAPLA_01644

Subsystem: Biosynthesis of unsaturated fatty acids